Organism: Pseudothermotoga lettingae (strain ATCC BAA-301 / DSM 14385 / NBRC 107922 / TMO) (Thermotoga lettingae)

Member: Elongation factor P, gene efp (Tlet_1510), UniProt A8F7D2
  Location: Cytoplasm
  Function: Involved in peptide bond synthesis. Stimulates efficient translation and peptide-bond synthesis on native or reconstituted 70S ribosomes in vitro. Probably functions indirectly by altering the affinity of the ribosome for aminoacyl-tRNA, thus increasing their reactivity as acceptors for peptidyl transferase.
  Evidence for the pathway: by sequence model

Pathway: polypeptide chain elongation (protein biosynthesis) in Pseudothermotoga lettingae (strain ATCC BAA-301 / DSM 14385 / NBRC 107922 / TMO) (Thermotoga lettingae).
